6‐Shogaol induces apoptosis in acute lymphoblastic leukaemia cells by targeting p53 signalling pathway and generation of reactive oxygen species
6‐Shogaol induces apoptosis in acute lymphoblastic leukaemia cells by targeting p53 signalling pathway and generation of reactive oxygen species. Somayeh Najafi Dorcheh, et al. J Cell Mol Med. 2021 Jul;25(13):6148-6160. PMC8406487, F7

Six‐shogaol, a small molecule with anti‐proliferative and apoptotic effects. The schematic diagram demonstrates major pathways by which 6Sh may confer anti‐leukemic effects. 6‐Shogaol may, simultaneously, upregulate the p53 expression levels and generate reactive oxygen species (ROS). Consequently, ROS may inhibit fatty acid synthase (FASN) expression and cause DNA damage. FASN suppression, in its turn, induces apoptosis and decreases cell growth. Additionally, DNA damage leads to the activation of p53, which, as a transcription factor, upregulates the expression levels of the apoptotic genes and those involved in the cell‐cycle arrest, including PUMA and p21, respectively. = activation, = inhibition, = induction, = suppression, = gene expression

Possible Homo sapiens genes, matched automatically to the figure's text: FASN, TP53, TP63, TP73, BBC3, CDKN1A, TCEAL1, NSG1, H3P16
